Wnt/planar cell polarity pathway
Wnt Signaling: Role in Regulation of Haematopoiesis. Ram Babu Undi, et al. Indian J Hematol Blood Transfus. 2016 Jun;32(2):123-134. PMC4789002, Fig. 4

Wnt/planar cell polarity pathway. Wnt/Planar cell polarity pathway upon binding of Wnt ligand to Fzd receptor recruits disheveled (Dvl), interacts with Daam1 (Disheveled associated activator of morphogenesis 1) leading to the activation of small GTPases such as Rac, Rho and JNK. JNK activation results in actin polymerization and cytoskeletal modifications

Possible Homo sapiens genes, matched automatically to the figure's text: WNT10B, WNT2B, DVL2, WNT9A, WNT11, DVL1, RHOG, RAC1, WNT8B, WNT6, ROCK2, WNT3, DVL3, ROCK1, MAPK10, RAC2, WNT5B, WNT5A, MAPK8, MAPK9, RAC3, RHOD, WNT3A, WNT10A, WNT16, WNT8A, WNT7A, WNT2, WNT9B, WNT7B, WNT1, WNT4
